Fatty acid biosynthesis in Salmonella choleraesuis (strain SC-B67)

Class: Lipid metabolism

Member: Acyl carrier protein, gene acpP (SCH_1144), UniProt Q57QG1
  Location: Cytoplasm
  Function: Carrier of the growing fatty acid chain in fatty acid biosynthesis.
  Evidence for the pathway: by sequence model
Member: 3-hydroxydecanoyl-[acyl-carrier-protein] dehydratase, gene fabA (SCH_1019), UniProt Q57QT6, EC 4.2.1.59, 5.3.3.14
  a (3R)-hydroxyacyl-[ACP] = a (2E)-enoyl-[ACP] + H2O [RHEA:13097]
  (3R)-hydroxydecanoyl-[ACP] = (2E)-decenoyl-[ACP] + H2O [RHEA:41860]
  (2E)-decenoyl-[ACP] = (3Z)-decenoyl-[ACP] [RHEA:23568]
  Location: Cytoplasm
  Evidence for the pathway: by sequence model
Member: Beta-ketoacyl-[acyl-carrier-protein] synthase III, gene fabH (SCH_1141), UniProt Q57QG4, EC 2.3.1.180
  malonyl-[ACP] + acetyl-CoA + H(+) = 3-oxobutanoyl-[ACP] + CO2 + CoA [RHEA:12080]
  Location: Cytoplasm
  Function: Catalyzes the condensation reaction of fatty acid synthesis by the addition to an acyl acceptor of two carbons from malonyl-ACP. Catalyzes the first condensation reaction which initiates fatty acid synthesis and may therefore play a role in governing the total rate of fatty acid production. Possesses both acetoacetyl-ACP synthase and acetyl transacylase activities. Its substrate specificity determines the biosynthesis of branched-chain and/or straight-chain of fatty acids.
  Evidence for the pathway: by sequence model
